Protein-With-N-Terminal-Gly (cpd36316) in ModelSEED biochemistry

formula C2H5NOR, charge 1; SMILES *C(=O)C[NH3+]

Synonyms: a peptide with an N-terminal glycine; ammonioacetyl; azaniumylacetyl; glycyl group; glycyl(1+) group

MetaCyc Protein-With-N-Terminal-Gly; ChEBI 64723

Formed in:
- H2O + CPD-12106 + Protein-with-LPXTG-motif <=> CPD-12107 + Protein-With-N-Terminal-Gly (rxn47396, EC 3.4.22.70)
- H2O + CPD-12106 + a protein with LAXTG motif <=> Protein-With-N-Terminal-Gly + a protein with LAXT carboxyl end attached to a pentaglycine cross-bridge of peptidoglycan (rxn57760)